Pathway figure: Androgen at supraphysiological level (SAL) induces cellular senescence through the PI3K/Src/Akt/mTOR pathway
Paper: Mechanisms of Androgen Receptor Agonist- and Antagonist-Mediated Cellular Senescence in Prostate Cancer. Miriam Kokal, et al. Cancers (Basel). 2020 Jul;12(7):1833. PMC7408918, F1
Possible Homo sapiens genes, matched automatically to the figure's text: SRC, RAF1, AR, MTOR

Caption: Androgen at supraphysiological level (SAL) induces cellular senescence through the PI3K/Src/Akt/mTOR pathway. In the cytoplasm, androgen receptor (AR) forms a complex with heat shock proteins (HSPs). Activation of the AR is triggered by binding of androgens (AR agonist) to the receptor. Androgen-activated AR dissociates from HSPs, and subsequently mediates AR signaling. (1) The majority of activated AR forms homodimer and translocates into the nucleus, where it binds to androgen response element (ARE) at the promoter of the target genes and mediates transcription. (2) A minor fraction of activated AR remains in the cytoplasm, interacts with and functions through several signaling molecules, e.g., Src, PI3K/Akt, S6, Ras/Raf1, MAPK/ERK. Interestingly, co-treatment of SAL with inhibitors of PI3K (3-MA), Src family members (PP2), Akt (Akti), or mTOR (Rapamycin) inhibits senescence induction. This indicates that Src/PI3K/Akt/mTOR pathway is involved in SAL-mediated cellular senescence in PCa cells.
